EC 6.1.1.12, aspartate---tRNA ligase (SABIO-RK enzyme)
Other names: L-aspartate:tRNAAsp ligase (AMP-forming); aspartyl-tRNA synthetase; aspartyl ribonucleic synthetase; aspartyl-transfer RNA synthetase; aspartic acid translase; aspartyl-transfer ribonucleic acid synthetase; aspartyl ribonucleate synthetase
Class: Ligases > Forming carbon-oxygen bonds > Ligases forming aminoacyl-tRNA and related compounds

Reactions measured:
- ATP + L-Aspartate + tRNA(Asp) <-> Diphosphate + AMP + L-Aspartyl-tRNA(Asp)
- ATP + L-Aspartate + tRNA(Asn) <-> Diphosphate + AMP + L-Aspartyl-tRNA(Asn)